MNXR146615: Tyrosyl-tRNA synthetase

Reaction: diphosphate (MNXM11) + AMP (MNXM728294) + L-Tyrosyl-tRNA(Tyr) (MNXM741214) = ATP (MNXM3) + L-tyrosine (MNXM76) + a tRNATyr (MNXM90668)
Not balanced or not checked.
Compounds:
- diphosphate (MNXM11; chebi:33019), HO7P2, charge -3, SMILES [H]OP(=O)([O-])OP(=O)([O-])[O-]
- AMP (MNXM728294; chebi:456215), C10H12N5O7P, charge -2, SMILES NC1=NC=NC2=C1N=CN2[C@@H]1O[C@H](COP(=O)([O-])[O-])[C@@H](O)[C@H]1O
- L-Tyrosyl-tRNA(Tyr) (MNXM741214; biggM:tyrtrna), C19H21N6O5*, charge 0, SMILES [*]CC1OC(N2C=NC3=C2N=CN=C3N)C(OC(=O)C(N)CC2=CC=C(O)C=C2)C1O
- ATP (MNXM3; chebi:30616), C10H12N5O13P3, charge -4, SMILES NC1=NC=NC2=C1N=CN2[C@@H]1O[C@H](COP(=O)([O-])OP(=O)([O-])OP(=O)([O-])[O-])[C@@H](O)[C@H]1O
- L-tyrosine (MNXM76; chebi:58315), C9H11NO3, charge 0, SMILES [NH3+][C@@H](CC1=CC=C(O)C=C1)C(=O)[O-]
- a tRNATyr (MNXM90668; metacycM:TYR-tRNAs), C28H34N11O21P3*, charge -3, SMILES [*]OP(=O)([O-])OC[C@H]1O[C@@H](N2C=CC(N)=NC2=O)[C@H](O)[C@@H]1OP(=O)([O-])OC[C@H]1O[C@@H](N2C=CC(N)=NC2=O)[C@H](O)[C@@H]1OP(=O)([O-])OC[C@H]1O[C@@H](N2C=NC3=C(N)N=CN=C32)[C@H](O)[C@@H]1O
EC numbers: 6.1.1.1 (tyrosine--tRNA ligase)

The same reaction in each source database:
- BiGG TYRTRS (Tyrosyl-tRNA synthetase): AMP C10H12N5O7P + Diphosphate + L-Tyrosyl-tRNA(Tyr) = ATP C10H12N5O13P3 + TRNA(Tyr) + L-Tyrosine
- BiGG TYRTRS_1 (Tyrosyl tRNA synthetase): AMP C10H12N5O7P + H+ + Diphosphate + L-Tyrosyl-tRNA(Tyr) = ATP C10H12N5O13P3 + TRNA(Tyr) + L-Tyrosine
- BiGG TYRTRSm (Tyrosyl tRNA synthetase mitochondrial): AMP C10H12N5O7P + Diphosphate + L-Tyrosyl-tRNA(Tyr) = ATP C10H12N5O13P3 + TRNA(Tyr) + L-Tyrosine
